nlpI, lipoprotein involved in osmotic sensitivity and filamentation (Escherichia coli K-12)
============================================================

Lipid-related gene in the LIPID MAPS Proteome Database (LMP007667). Gene ID 947673. UniProt P0AFB1.

Synonyms: ECK3151; JW3132; yhbM
Summary: First 18 aa are a type II signal peptide. [More information is available at EcoGene: EG12371]. NlpI is a lipoprotein that appears to be involved in cell division . [More information is available at EcoCyc: EG12371].